Curated chemical-gene interactions, Comparative Toxicogenomics Database
Organism: Homo sapiens

The compound results in increased expression of protein:
- FOS, FOSB, FOSL1, GFAP, JUN (PMID 15814102)
- F3 (PMID 20118172)

The compound results in decreased expression of protein:
- FOSL2, JUNB, JUND (PMID 15814102)
- SLC6A2 (PMID 11082428)
- TFPI (PMID 20118172)

The compound results in decreased activity of protein:
- CAT (PMID 19799584)
- SLC6A2 (PMID 11082428)

The compound results in increased activity of protein:
- F3 (PMID 20118172)

The compound results in decreased expression of mRNA:
- PENK (PMID 15814102)

The compound affects the localization of protein:
- SLC6A3 (PMID 16684900)

Interactions in context:
- ADORA2A gene polymorphism results in increased susceptibility to the compound (PMID 16118787)
- ADORA2A protein affects the susceptibility to the compound (PMID 16118787)
- the compound promotes the reaction [Isoproterenol results in increased expression of ALPP mRNA] (PMID 16036225)
- CSNK1E gene polymorphism affects the susceptibility to the compound (PMID 16237383)
- CSNK1E protein results in increased susceptibility to the compound (PMID 16237383)
- CYP1A2 protein affects the chemical synthesis of the compound (PMID 15294457)
- CYP1A2 protein results in decreased methylation of the compound analog (PMID 29277574)
- CYP1A2 protein results in increased hydroxylation of the compound analog (PMID 29277574)
- CYP2B6 protein affects the chemical synthesis of the compound (PMID 15294457)
- CYP2B6 protein results in decreased methylation of the compound analog (PMID 29277574)
- CYP2B6 protein results in increased hydroxylation of the compound analog (PMID 29277574)
- CYP2C19 protein results in decreased methylation of the compound analog (PMID 29277574)
- CYP2C19 protein results in increased hydroxylation of the compound analog (PMID 29277574)
- CYP2C19 protein results in increased oxidation of the compound analog (PMID 29277574)
- CYP2D6 protein affects the chemical synthesis of the compound (PMID 15294457)
- CYP2D6 protein results in decreased methylation of the compound analog (PMID 29277574)
- CYP2D6 protein results in increased hydroxylation of the compound analog (PMID 29277574)
- CYP2D6 protein results in increased oxidation of the compound analog (PMID 29277574)
- the compound promotes the reaction [NR1I2 protein results in increased expression of CYP3A4 mRNA] (PMID 21402137)
- CYP3A4 protein affects the chemical synthesis of the compound (PMID 15294457)
- CYP3A4 protein results in decreased alkylation of the compound analog (PMID 29277574)
- CYP3A4 protein results in decreased methylation of the compound analog (PMID 29277574)
- N-Methyl-3,4-methylenedioxyamphetamine inhibits the reaction [the compound promotes the reaction [NR1I2 protein results in increased expression of CYP3A4 mRNA]] (PMID 21402137)
- DRD2 SNP affects the susceptibility to the compound (PMID 19968402)
- the compound promotes the reaction [F2 protein results in increased expression of F3 protein] (PMID 20118172)
- 3-((4-(4-chlorophenyl)piperazin-1-yl)methyl)-1H-pyrrolo(2,3-b)pyridine inhibits the reaction [the compound promotes the reaction [TNF protein results in increased expression of F3 protein]] (PMID 20118172)
- the compound promotes the reaction [TNF protein results in increased activity of F3 protein] (PMID 20118172)
- the compound promotes the reaction [TNF protein results in increased expression of F3 mRNA] (PMID 20118172)
- the compound promotes the reaction [TNF protein results in increased expression of F3 protein] (PMID 20118172)
- L 750667 inhibits the reaction [the compound promotes the reaction [TNF protein results in increased expression of F3 protein]] (PMID 20118172)
- FAAH polymorphism affects the susceptibility to the compound (PMID 19890266)
- [the compound co-treated with SLC6A3 protein] results in increased expression of FOS mRNA (PMID 12112414)
- [the compound co-treated with SLC6A3 protein] results in increased expression of FOS protein (PMID 12112414)
- the compound promotes the reaction [JUN protein binds to FOSB protein] (PMID 15814102)
- the compound results in increased activity of [JUN protein binds to FOSB protein] (PMID 15814102)
- the compound promotes the reaction [JUND protein binds to FOSL2 protein] (PMID 15814102)
- the compound results in increased activity of [JUND protein binds to FOSL2 protein] (PMID 15814102)
- the compound promotes the reaction [gamma-Aminobutyric Acid results in increased activity of [GABRA1 protein co-treated with GABBR2 protein co-treated with GABRG2 protein]] (PMID 21729720)
- Baclofen affects the reaction [MAOB gene mutant form results in decreased susceptibility to the compound] (PMID 16983645)
- MAOB gene mutant form results in decreased susceptibility to the compound (PMID 16983645)
- the compound inhibits the reaction [nisoxetine binds to SLC6A2 protein] (PMID 11082428)
- the compound inhibits the reaction [SLC6A2 protein results in increased import of Biogenic Monoamines analog] (PMID 28506818)
- the compound inhibits the reaction [SLC6A2 protein results in increased import of Fluorescent Dyes] (PMID 28506818)
- SLC6A2 SNP affects the susceptibility to the compound (PMID 19727679)
- [the compound co-treated with Zinc] results in decreased localization of SLC6A3 protein (PMID 16684900)
- the compound inhibits the reaction [SLC6A3 protein mutant form results in increased export of Dopamine] (PMID 18614672)
- the compound inhibits the reaction [SLC6A3 protein results in increased import of Biogenic Monoamines analog] (PMID 28506818)
- the compound inhibits the reaction [SLC6A3 protein results in increased import of Fluorescent Dyes] (PMID 28506818)
- the compound inhibits the reaction [SLC6A3 protein results in increased uptake of Dopamine] (PMID 31009648)
- SLC6A3 3' UTR polymorphism affects the susceptibility to the compound (PMID 19462300)
- SLC6A3 3' UTR polymorphism results in decreased susceptibility to the compound (PMID 15602501)
- SLC6A3 protein results in increased susceptibility to the compound (PMID 15602501)
- SOD1 protein inhibits the reaction [the compound results in decreased expression of SLC6A3 protein] (PMID 11731100)
- the compound inhibits the reaction [SLC6A4 protein results in increased import of Biogenic Monoamines analog] (PMID 28506818)
- the compound inhibits the reaction [SLC6A4 protein results in increased import of Fluorescent Dyes] (PMID 28506818)
- SOD1 protein results in decreased susceptibility to the compound (PMID 11731100)

Effects on cell and tissue processes:
- the compound affects cellular calcium ion homeostasis, in Mesencephalon, Neural Stem Cells, Cell Line, Intracellular Space (PMID 33269408)
- Nifedipine inhibits the reaction [the compound affects cellular calcium ion homeostasis], in Mesencephalon, Neural Stem Cells, Cell Line, Intracellular Space (PMID 33269408)
- NNC 55-0396 inhibits the reaction [the compound affects cellular calcium ion homeostasis], in Mesencephalon, Neural Stem Cells, Cell Line, Intracellular Space (PMID 33269408)
- Nomifensine inhibits the reaction [the compound affects cellular calcium ion homeostasis], in Mesencephalon, Neural Stem Cells, Cell Line, Intracellular Space (PMID 33269408)
- Tetrodotoxin inhibits the reaction [the compound affects cellular calcium ion homeostasis], in Mesencephalon, Neural Stem Cells, Cell Line, Intracellular Space (PMID 33269408)
- the compound results in decreased dopamine uptake, in Mesencephalon, Neural Stem Cells, Cell Line, Intracellular Space (PMID 33269408)
- the compound results in decreased positive regulation of protein localization to cell surface, in HEK293 Cells (PMID 27555326)
- [the compound results in decreased positive regulation of protein localization to cell surface] which affects the localization of SLC6A3 protein, in HEK293 Cells (PMID 27555326)
- the compound affects regulation of blood pressure, in Cardiovascular System (PMID 9209688)
- the compound results in increased regulation of blood pressure, in Cardiovascular System (PMID 6939007)
- the compound results in increased regulation of heart rate, in Cardiovascular System (PMID 9209688)

Compound: Amphetamine (MeSH D000661)
